Pathway figure: Molecular mechanism model for lncRNAs involved in the tumorigenesis of human TNBC
Paper: Long non-coding RNAs: implications in targeted diagnoses, prognosis, and improved therapeutic strategies in human non- and triple-negative breast cancer. Rubén Rodríguez Bautista, et al. Clin Epigenetics. 2018;10:88. PMC6020372, F2
Automatic matches of the figure's words to Homo sapiens gene names (unchecked): KDM5B, MALAT1, CAV1, SFN, RHOA

Caption: A molecular mechanism model for lncRNAs involved in the tumorigenesis of human TNBC. a lincRNA-RoR as a miR-145 inhibitor (oncogene miRNA). b MALAT1 as a competitive endogenous RNA of miR-1 (tumor suppressor miRNA). c LINK-A as a component of ribonucleoprotein complexes, example shows the regulations of HIF1α pathway. ARF6 ADP-ribosylation factor 6, UTR 3′ untranslated region 3, RISC RNA-induced silencing complex, HB-EGF heparin-binding EGF-like growth factor, EGFR epidermal growth factor receptor, GPNMB transmembrane glycoprotein NMB, BLK B lymphocyte kinase, LRRK2 leucine-rich repeat kinase 2, HIF1α hypoxia-inducible factor 1-alpha, vascular endothelial growth factor VEGF, iNOS inducible nitric oxide synthase, IGF-2 insulin-like growth factor 2, RNP ribonucleoprotein
